Current Insights into miRNA and lncRNA Dysregulation in Diabetes: Signal Transduction, Clinical Trials and Biomarker Discovery
Current Insights into miRNA and lncRNA Dysregulation in Diabetes: Signal Transduction, Clinical Trials and Biomarker Discovery. Amitkumar Pandey, et al. Pharmaceuticals (Basel). 2022 Oct;15(10):1269. PMC9610703, F5

Signal transduction with diabetes-associated noncoding RNAs: (i) GLP1 binds to GLP-1 receptor and activates cAMP signaling pathway; miR-375 upregulates GLP 1 ligand. cAMP recruits Epac and PKA to activate CREB, leading to insulin secretion; cAMP is inhibited by PDE3 and PDE4, which leads to reduction in insulin secretion; miR-23a and miR-27a-3p inhibit PDE4 and PDE3, respectively, thus upregulating cAMP. (ii) Insulin binds to the insulin receptor (IR) to activate insulin signaling pathway; insulin receptor is inhibited by miR-96. Upregulation of IR leads to activation of IRS1, PI3K, PIP3/PDPK and AKT, which are, respectively, inhibited by miR-145/miR-144, miR-148a, miR-375 and miR-26b. Activated AKT facilitates translocation of GLUT4 from cytoplasm to cell membrane; miR-222 inhibits GLUT4. AKT mediates inhibitory phosphorylation of GSK3B and FOXO1. FOXO1 translocates to the nucleus and stimulates transcription of PEPCK in the gluconeogenesis pathway. (iii) FGF1 binds to FGF receptor and recruits FRS2, Grb2 and GAB1, which activates the PI3K/AKT pathway, leading to GLUT4 translocation from cytosol to cell membrane. (iv) High glucose concentration inhibits lncRNA MEG3, which, in turn, upregulates miR-34a. Upregulated miR-34a suppresses SIRT1, which leads to decrease in Bcl-2/Bax ratio, leading to apoptosis; suppressed SIRT1 promotes secretion of inflammatory cytokines (IL-6, IL-1β and TNF-α) via NF-κB signaling, leading to diabetic retinopathy. (v) NRF2 is sequestered in the cytoplasm by Keap1 bound to the actin cytoskeleton. Downregulated lncRNA MALAT1 leads to the suppression of inhibitor Keap1 and dissociation of NRF2. ERK1/2 phosphorylates NRF2, and NRF2 translocates to the nucleus where it binds with the antioxidant response element (ARE), stimulating transcription of antioxidant and detoxifying genes.

Automatic matches of the figure's words to Homo sapiens gene names (unchecked): FGF10, GSK3B, GAB1, GRB2, RAF1, FRS2, IRS1, IRS2, IGF1, FOXO1, MAFG, BAX, MEG3, BCL2, SIRT1, MALAT1, KEAP1
Automatic matches of the figure's words to Mus musculus gene names (unchecked): Glp1r, ac, Fgf10, Gsk3b, Gab1, Grb2, Raf1, Frs2, Irs1, Irs2, Igf1, Foxo1, Mafg, 106821731, Bax, Meg3, Bcl2, Sirt1, Malat1, Keap1
